Candidate Homo sapiens genes, from OCR of the figure and alias matching: LDHB, GLUL, AEN

Caption: A role for fibroblast-derived metabolites in tumor-stroma interactions. (A) illustrates metabolic reprogramming in CAFs and (B) illustrates the effect of metabolites derived from CAFs to cancer cells in the TME. (1) Activated CAFs uptake excess TME lactate produced by glycolytic cells in the TME. (2) p62 deficient CAFs are autophagy defective and have upregulation of ATF4 which activates metabolic flux through pyruvate carboxylase (PC) → asparagine synthase (ASNS) pathway producing asparagine that is consumed by cancer cells. (3) CAFs characterized by upregulation of anapleurotic glutamine metabolism where cancer cell-derived aspartate, asparagine, and glutamate are used to generate glutamate that is fed to cancer cells; glutamine amino ligase (GLUL) is overexpressed in these CAFs. (4) Cancer cells induce autophagy in CAFs increasing turnover of non-essential amino acids, alanine has been shown to be up-taken by cancer cells to support growth. (5) Upon activation pancreatic and hepatic CAFs shift from lipid storing to lipid-secreting wherein CAF-derived lipids support proliferation and migratory potential of cancer cells. (6) Exosome releasing CAFs pack metabolic molecules used by cancer cells. (7) CAV1 deficient CAFs are known to upregulate glycolytic metabolism, as well as, fibroblast activation by PDGF and TGFβ. (A) describes metabolic alterations in CAFs in dashed boxes. In both figures metabolic pathways are denoted with green arrows, cellular processes are assigned specific colors, and metabolic molecules are underlined.
Paper: Fibroblasts as Modulators of Local and Systemic Cancer Metabolism. Hannah Sanford-Crane, et al. Cancers (Basel). 2019 May;11(5):619. PMC6562905, F2
Pathway figure: Role for fibroblast-derived metabolites in tumor-stroma interactions
